microRNA: hsa-miR-210-3p
Species: Homo sapiens
Database: DIANA-TarBase

Experimentally supported targets (75):
- DIMT1 (DIM1 rRNA methyltransferase and ribosome maturation factor)
- XKR7 (XK related 7)
- DUSP16 (dual specificity phosphatase 16)
- SH3BP5L (SH3 binding domain protein 5 like)
- PLEKHM2 (pleckstrin homology and RUN domain containing M2)
- TRAPPC9 (trafficking protein particle complex subunit 9)
- DNAJB1 (DnaJ heat shock protein family (Hsp40) member B1)
- AFG2A (AAA ATPase AFG2A)
- VHL (von Hippel-Lindau tumor suppressor)
- AHNAK (AHNAK nucleoprotein)
- TUBGCP3 (tubulin gamma complex component 3)
- NCAM1 (neural cell adhesion molecule 1)
- TNIP1 (TNFAIP3 interacting protein 1)
- ZNF451 (zinc finger protein 451)
- PSAP (prosaposin)
- BRD8 (bromodomain containing 8)
- RHOB (ras homolog family member B)
- CAPN1 (calpain 1)
- IPO7 (importin 7)
- U2AF2 (U2 small nuclear RNA auxiliary factor 2)
- APP (amyloid beta precursor protein)
- DHX58 (DExH-box helicase 58)
- PLRG1 (pleiotropic regulator 1)
- BDNF (brain derived neurotrophic factor)
- TSPYL1 (TSPY like 1)
- PPIP5K2 (diphosphoinositol pentakisphosphate kinase 2)
- EFS (embryonal Fyn-associated substrate)
- TET2 (tet methylcytosine dioxygenase 2)
- FAT1 (FAT atypical cadherin 1)
- IGF2 (insulin like growth factor 2)
- PTPN1 (protein tyrosine phosphatase non-receptor type 1)
- R3HDM1 (R3H domain containing 1)
- TMBIM6 (transmembrane BAX inhibitor motif containing 6)
- NFIC (nuclear factor I C)
- CELF1 (CUGBP Elav-like family member 1)
- SF1 (splicing factor 1)
- STEAP3 (STEAP3 metalloreductase)
- THRAP3 (thyroid hormone receptor associated protein 3)
- SNN (stannin)
- SF3B2 (splicing factor 3b subunit 2)
- FYN (FYN proto-oncogene, Src family tyrosine kinase)
- CPEB2 (cytoplasmic polyadenylation element binding protein 2)
- EZR (ezrin)
- PPM1K (protein phosphatase, Mg2+/Mn2+ dependent 1K)
- GPD1L (glycerol-3-phosphate dehydrogenase 1 like)
- ADAR (adenosine deaminase RNA specific)
- FAM167A (family with sequence similarity 167 member A)
- ISCU (iron-sulfur cluster assembly enzyme)
- ATP6V1B2 (ATPase H+ transporting V1 subunit B2)
- ATN1 (atrophin 1)
- ARK2N (arkadia (RNF111) N-terminal like PKA signaling regulator 2N)
- PPTC7 (protein phosphatase targeting COQ7)
- DDAH1 (dimethylarginine dimethylaminohydrolase 1)
- GOLPH3 (golgi phosphoprotein 3)
- UBE4A (ubiquitination factor E4A)
- QARS1 (glutaminyl-tRNA synthetase 1)
- MAP4 (microtubule associated protein 4)
- ELP2 (elongator acetyltransferase complex subunit 2)
- KIRREL1 (kirre like nephrin family adhesion molecule 1)
- ARL6IP5 (ARF like GTPase 6 interacting protein 5)
- FAM114A1 (family with sequence similarity 114 member A1)
- MKNK2 (MAPK interacting serine/threonine kinase 2)
- PPP1R2 (protein phosphatase 1 regulatory inhibitor subunit 2)
- MIDEAS (mitotic deacetylase associated SANT domain protein)
- XPO6 (exportin 6)
- FMN1 (formin 1)
- BHLHE41 (basic helix-loop-helix family member e41)
- COMT (catechol-O-methyltransferase)
- HJURP (Holliday junction recognition protein)
- ZNF35 (zinc finger protein 35)
- SKIC2 (SKI2 subunit of superkiller complex)
- PDE4A (phosphodiesterase 4A)
- POU2F2 (POU class 2 homeobox 2)
- ZDHHC6 (zDHHC palmitoyltransferase 6)
- LRCH3 (leucine rich repeats and calponin homology domain containing 3)
